Reaction: (7Z,10Z,13Z,16Z)-docosatetraenoyl-CoA + (R)-carnitine = CoA + (7Z,10Z,13Z,16Z)-docosatetraenoylcarnitine
Mass and charge balanced.
Compounds:
- (7Z,10Z,13Z,16Z)-docosatetraenoyl-CoA (MNXM1104760; chebi:73856), C43H66N7O17P3S, charge -4, SMILES CCCCC/C=C\C/C=C\C/C=C\C/C=C\CCCCCC(=O)SCCNC(=O)CCNC(=O)[C@H](O)C(C)(C)COP(=O)([O-])OP(=O)([O-])OC[C@H]1O[C@@H](N2C=NC3=C2N=CN=C3N)[C@H](O)[C@@H]1OP(=O)([O-])[O-]
- (R)-carnitine (MNXM1105737; chebi:16347), C7H15NO3, charge 0, SMILES C[N+](C)(C)C[C@H](O)CC(=O)[O-]
- CoA (MNXM727276; chebi:57287), C21H32N7O16P3S, charge -4, SMILES CC(C)(COP(=O)([O-])OP(=O)([O-])OC[C@H]1O[C@@H](N2C=NC3=C2N=CN=C3N)[C@H](O)[C@@H]1OP(=O)([O-])[O-])[C@@H](O)C(=O)NCCC(=O)NCCS
- (7Z,10Z,13Z,16Z)-docosatetraenoylcarnitine (MNXM8255; chebi:73122), C29H49NO4, charge 0, SMILES CCCCC/C=C\C/C=C\C/C=C\C/C=C\CCCCCC(=O)OC(CC(=O)[O-])C[N+](C)(C)C

The same reaction in each source database:
- BiGG: Coenzyme A + Adrenyl carnitine = L-Carnitine + Adrenyl coenzyme A
- BiGG: L-Carnitine + Adrenyl coenzyme A = Coenzyme A + Adrenyl carnitine

Names: Carnitine O-palmitoyltransferase; Carnitine transferase

Source identifiers: BiGG ADRNCPT1, BiGG ADRNCPT2
MetaNetX MNXR95486
